Candidate Homo sapiens genes, from OCR of the figure and alias matching: APC, MT-CO1, LTA

Caption: Schematic figures of genetic and epigenetic mechanisms of NSAID hypersensitivity. Genetic effects are suggested to affect (1) arachidonic acid/cyclooxygenase pathway; (2) cytokine and intracellular activation/inactivation signaling of inflammatory cells; (3) histamine/adenosine metabolism; (4) activation of IgE receptors, and (5) HLA and MHC class II. Moreover, further studies report the involvement of (6) mutations in enzymes involved in drug metabolism and (7) epigenetic alterations. (X): NSAIDs inhibit COX enzymes; (*) indicated the pathways which are intervened by NSAIDs. APC, antigen-presenting cells; COX, cyclooxygenase; CYP, cytochrome P450; HETE, hydroxyeicosatetraenoic acid; LT, cysteinyl leukotrienes; NSAID, non-steroidal anti-inflammatory drugs; MC, mast cells; PG, prostaglandins; TX, thromboxane; UGT, UDP-UDP-glucuronosyltransferase.
Paper: Pharmacogenomics of Hypersensitivity to Non-steroidal Anti-inflammatory Drugs. Hoang Kim Tu Trinh, et al. Front Genet. 2021;12:647257. PMC8269449, F1
Pathway figure: Pharmacogenomics of Hypersensitivity to Non-steroidal Anti-inflammatory Drugs
